Pathway figure: Glutamate and GABA in Microglia-Neuron Cross-Talk in Alzheimer’s Disease
Paper: Glutamate and GABA in Microglia-Neuron Cross-Talk in Alzheimer’s Disease. Grzegorz A. Czapski, et al. Int J Mol Sci. 2021 Nov;22(21):11677. PMC8584169, F2
Candidate Homo sapiens genes, from OCR of the figure and alias matching: CX3CR1, BDNF, CX3CL1, TREM2

Caption: The effect of Aβ on selected components of microglia–neuron dialogue in AD. In this figure, the effect of Aβ on neurons and microglia is demonstrated. Aβ peptides evoke the release of glutamate and ATP from neurons, which activates neuronal NMDA and other receptors and in microglial cells exerts a significant effect on purinergic receptors. Aβ-activated microglia change tryptophan metabolism toward the kynurenine (KYN) pathway, which leads to an increase in the level of KYN and other molecules affecting glutamatergic signaling, such as quinolinic acid (QUIN), which may evoke excitotoxicity. Microglia concomitantly release neurotrophic factors, among them brain-derived neurotrophic factor (BDNF), leading to stimulation of tropomyosin receptor kinase B (TrkB) and release of chemokine (C-X3-C motif) ligand 1 (CX3CL1). The proper function of microglia is dependent on the TREM2 (triggering receptor expressed on myeloid cells 2) receptor, which is engaged in the clearance of Aβ and other pathological proteins, but also in the elimination of neurons and synapses, and in the suppression of neuroinflammation. TREM2 is also responsible for the switch of microglia phenotype to disease-associated state (disease-associated microglia, DAM).
